The alpha, gamma-Peptide Nanotube (a,gPepNT) Family (TC 1.D.53)
============================================================

Transporter Classification Database family. Class 1: Channels/Pores; subclass 1.D: Non-Ribosomally Synthesized Channels.

One advantage of peptide nanotubes composed of gamma-amino acids is that the properties of their inner cavities can be tuned by introducing different functions on beta-carbon of the gamma-amino acid. The presence of different numbers of hydroxyl groups in different positions in the lumen of these channels when they are inserted into a lipid bilaye determine the ion transport properties of the channel. They affect the structural and dynamic behavior of the modified peptide nanotubes as well as the transmembrane transport of different ions (Calvelo et al. 2015). Syntheses of fluorinated sugar amino acid derived α,γ-cyclic tetra- and hexapeptides have been accomplished (Burade et al. 2017). The IR, NMR, ESI-MS, CD, and molecular modeling studies of cyclic tetra- and hexapeptides showed C2 and C3 symmetric flat oval- and triangular-ring shaped beta-strand conformations, respectively, which appear to self-assemble into nanotubes. The α,γ-cyclic hexapeptide (EC50 = 2.14 muM) is found to be a more efficient ion transporter than α,γ-cyclic tetrapeptide (EC50 = 14.75 muM). The anion selectivity and recognition of α,γ-cyclic hexapeptide with NO3- ions has been investigated (Burade et al. 2017).